Automatic matches of the figure's words to Homo sapiens gene names (unchecked): CD38, RXRA, RARA, CDK2

Caption: ATRA is able to diffuse freely across the cell membrane. A pair of cellular retinoic acid binding proteins act as cell surface receptors for retinoids however these have been shown to be dispensable in retinoic-acid signaling . ATRA binds to a family of nuclear hormone receptors called retinoic-acid receptors (RARs). There are three subtypes of the RAR family, these are encoded by different genes and denoted RAR-α, RAR-β, RAR-γ. Collins et al demonstrated that in HL-60 cells, ATRA induced granulocytic differentiation by binding RAR-α directly. RAR-α binds to specific cis-acting DNA sites, known as retinoic-acid response elements (RAREs). These RAREs are located in the promoter sequences of specific genes that are targets of RAR-α. In order to bind DNA efficiently, RARs must however form heterodimers with a second family of nuclear hormone receptors, the retinoid X receptors (RXRs), of which there are three subtypes: RXR-α, RXR-β, RXR-γ. Both RXRs and RARs function as ligand-dependent transcription factors. One of the RAR-target genes whose expression is upregulated is the cell cycle protein p21 . p21 inhibits the cyclin dependent kinase complex Cyclin E and CDK2. In this way, ATRA induces cell cycle arrest at the G1 to S phase transition checkpoint.
Paper: Decomposition of Gene Expression State Space Trajectories. Jessica C. Mar, et al. PLoS Comput Biol. 2009 Dec;5(12):e1000626. PMC2791157, F3
Pathway figure: Decomposition of Gene Expression State Space Trajectories
